MNXR189443: glycolate:acceptor 2-oxidoreductase

Reaction: AH2 (MNXM1102421) + glyoxylate (MNXM69) = glycolate (MNXM222) + A (MNXM35)
Not balanced or not checked.
EC numbers: 1.1.99.14 (glycolate dehydrogenase)

The same reaction in each source database:
- ModelSEED rxn05851 (glycolate:acceptor 2-oxidoreductase; Glycolate:(acceptor) 2-oxidoreductase; R00476): Glycolate + A = Glyoxalate + AH2
